# L-Arabinonate
KEGG compound C00545

## Properties
  Formula: C5H10O6
  Exact mass: 166.0477
  Mol weight: 166.13

## Reactions
  L-Arabinonate <=> 2-Dehydro-3-deoxy-L-arabinonate + H2O (R02522, EC 4.2.1.25)
  L-Arabinono-1,4-lactone + H2O <=> L-Arabinonate (R02526, EC 3.1.1.15)

## Pathways
  Ascorbate and aldarate metabolism (map00053)
  Metabolic pathways (map01100)

## Cross-references
  CAS: 608-53-7
  PubChem: 3826
  ChEBI: 16501 33510
  J-GLOBAL: J7.010F
